kemamide S
Homo sapiens, Comparative Toxicogenomics Database, MeSH C521428

Effects on cell and tissue processes:
- [bisphenol A affects fatty acid derivative metabolic process] which results in increased abundance of kemamide S analog, in Plasma (PMID 29627605)
